Peptidoglycan recycling in Brucella canis (strain ATCC 23365 / NCTC 10854 / RM-666)

Class: Cell wall biogenesis

Member: Anhydro-N-acetylmuramic acid kinase, gene anmK (BCAN_A0938), UniProt A9MAU6, EC 2.7.1.170
  1,6-anhydro-N-acetyl-beta-muramate + ATP + H2O = N-acetyl-D-muramate 6-phosphate + ADP + H(+) [RHEA:24952]
  Evidence for the pathway: by sequence model
